VEPH1 (ventricular zone expressed PH domain homolog 1 (zebrafish))
Signalling relations curated in SPIKE. Organism: Homo sapiens.

Interacts with: GSTK1 (Y2H) [PMID 17145710, 17353931]; EIF1B (Y2H) [PMID 17145710]; TSC22D1 (Y2H) [PMID 17145710, 17353931]